Dextromethorphan
Rattus norvegicus, Comparative Toxicogenomics Database, MeSH D003915

Dextromethorphan results in increased expression of protein:
- Bax, Fos, Grin1, Grin2a, Grin2b (PMID 28916251)

Dextromethorphan binds to protein:
- Oprd1, Oprk1, Oprm1 (PMID 7562497)
- Sigmar1 (PMID 15723099)

Dextromethorphan results in decreased expression of protein:
- Bcl2, Bcl2l1 (PMID 28916251)

Dextromethorphan results in increased cleavage of protein:
- Casp3 (PMID 28916251)

Interactions in context:
- Dizocilpine Maleate inhibits the reaction [Dextromethorphan results in increased expression of BAX protein] (PMID 28916251)
- traxoprodil mesylate inhibits the reaction [Dextromethorphan results in increased expression of BAX protein] (PMID 28916251)
- traxoprodil mesylate inhibits the reaction [Dextromethorphan results in decreased expression of BCL2 protein] (PMID 28916251)
- Dizocilpine Maleate inhibits the reaction [Dextromethorphan results in decreased expression of BCL2L1 protein] (PMID 28916251)
- traxoprodil mesylate inhibits the reaction [Dextromethorphan results in decreased expression of BCL2L1 protein] (PMID 28916251)
- Dizocilpine Maleate inhibits the reaction [Dextromethorphan results in increased cleavage of CASP3 protein] (PMID 28916251)
- traxoprodil mesylate inhibits the reaction [Dextromethorphan results in increased cleavage of CASP3 protein] (PMID 28916251)
- CYP2C13 protein affects the metabolism of Dextromethorphan (PMID 15879494)
- CYP2D2 protein results in decreased methylation of Dextromethorphan (PMID 11911841)
- CYP2D2 protein results in increased metabolism of Dextromethorphan (PMID 28438436)
- [CYP2D2 protein results in increased metabolism of Dextromethorphan] which results in increased chemical synthesis of Dextrorphan (PMID 28438436)
- CYP2D26 protein affects the metabolism of Dextromethorphan (PMID 15879494)
- Cimetidine inhibits the reaction [CYP2D6 protein results in increased metabolism of Dextromethorphan] (PMID 17651725)
- CYP2D6 protein results in increased metabolism of Dextromethorphan (PMID 17651725)
- ozagrel promotes the reaction [CYP2D6 protein results in increased metabolism of Dextromethorphan] (PMID 17651725)
- CYP3A23-3A1 protein affects the metabolism of Dextromethorphan (PMID 15879494)
- Dextromethorphan inhibits the reaction [Kainic Acid results in increased expression of FOS mRNA] (PMID 15723099)
- Dextromethorphan inhibits the reaction [Kainic Acid results in increased expression of FOS protein] (PMID 15723099)
- Dizocilpine Maleate inhibits the reaction [Dextromethorphan results in increased expression of FOS protein] (PMID 28916251)
- N-(2-(3,4-Dichlorphenyl)ethyl)-N,N',N'-trimethyl-1,2-ethandiamin inhibits the reaction [Dextromethorphan inhibits the reaction [Kainic Acid results in increased expression of FOS mRNA]] (PMID 15723099)
- N-(2-(3,4-Dichlorphenyl)ethyl)-N,N',N'-trimethyl-1,2-ethandiamin inhibits the reaction [Dextromethorphan inhibits the reaction [Kainic Acid results in increased expression of FOS protein]] (PMID 15723099)
- SIGMAR1 protein affects the reaction [Dextromethorphan inhibits the reaction [Kainic Acid results in increased expression of FOS mRNA]] (PMID 15723099)
- SIGMAR1 protein affects the reaction [Dextromethorphan inhibits the reaction [Kainic Acid results in increased expression of FOS protein]] (PMID 15723099)
- traxoprodil mesylate inhibits the reaction [Dextromethorphan results in increased expression of FOS protein] (PMID 28916251)
- Dizocilpine Maleate inhibits the reaction [Dextromethorphan results in increased expression of GRIN2B protein] (PMID 28916251)
- traxoprodil mesylate inhibits the reaction [Dextromethorphan results in increased expression of GRIN2B protein] (PMID 28916251)
- Dextromethorphan inhibits the reaction [Kainic Acid results in increased expression of JUN mRNA] (PMID 15723099)
- Dextromethorphan inhibits the reaction [Kainic Acid results in increased expression of JUN protein] (PMID 15723099)
- N-(2-(3,4-Dichlorphenyl)ethyl)-N,N',N'-trimethyl-1,2-ethandiamin inhibits the reaction [Dextromethorphan inhibits the reaction [Kainic Acid results in increased expression of JUN mRNA]] (PMID 15723099)
- N-(2-(3,4-Dichlorphenyl)ethyl)-N,N',N'-trimethyl-1,2-ethandiamin inhibits the reaction [Dextromethorphan inhibits the reaction [Kainic Acid results in increased expression of JUN protein]] (PMID 15723099)
- SIGMAR1 protein affects the reaction [Dextromethorphan inhibits the reaction [Kainic Acid results in increased expression of JUN mRNA]] (PMID 15723099)
- SIGMAR1 protein affects the reaction [Dextromethorphan inhibits the reaction [Kainic Acid results in increased expression of JUN protein]] (PMID 15723099)
- [Dextromethorphan binds to OPRD1 protein] which results in decreased uptake of Norepinephrine (PMID 7562497)
- [Dextromethorphan binds to OPRD1 protein] which results in decreased uptake of Serotonin (PMID 7562497)
- [Dextromethorphan binds to OPRK1 protein] which results in decreased uptake of Norepinephrine (PMID 7562497)
- [Dextromethorphan binds to OPRK1 protein] which results in decreased uptake of Serotonin (PMID 7562497)
- [Dextromethorphan binds to OPRM1 protein] which results in decreased uptake of Norepinephrine (PMID 7562497)
- [Dextromethorphan binds to OPRM1 protein] which results in decreased uptake of Serotonin (PMID 7562497)
- Dextromethorphan inhibits the reaction [Excitatory Amino Acid Agonists results in decreased expression of SLC6A4 protein] (PMID 31153898)
- Dextromethorphan promotes the reaction [zolmitriptan inhibits the reaction [Reserpine results in increased expression of SNCA protein]] (PMID 38229316)

Effects on cell and tissue processes:
- Dextromethorphan inhibits the reaction [Excitatory Amino Acid Agonists results in increased negative regulation of cell size], in Embryonic Structures, Brain Stem, Serotonergic Neurons, Cells, Cultured (PMID 31153898)
- Dextromethorphan inhibits the reaction [Excitatory Amino Acid Agonists results in decreased neuron projection maintenance], in Embryonic Structures, Brain Stem, Serotonergic Neurons, Cells, Cultured (PMID 31153898)
- Dextromethorphan results in decreased response to auditory stimulus, in Corpus Striatum (PMID 31153898)
- Dextromethorphan results in decreased response to auditory stimulus, in Hypothalamus (PMID 31153898)
- Dextromethorphan results in decreased response to auditory stimulus, in Thalamus (PMID 31153898)
- Dextromethorphan results in decreased response to auditory stimulus, in Amygdala (PMID 31153898)
- Dextromethorphan results in decreased response to auditory stimulus, in Inferior Colliculi (PMID 31153898)
- Dextromethorphan results in decreased response to auditory stimulus, in Hippocampus (PMID 31153898)
- [Dextromethorphan results in decreased response to auditory stimulus] which results in increased expression of SLC6A4 protein, in Corpus Striatum (PMID 31153898)
- [Dextromethorphan results in decreased response to auditory stimulus] which results in increased expression of SLC6A4 protein, in Hypothalamus (PMID 31153898)
- [Dextromethorphan results in decreased response to auditory stimulus] which results in increased expression of SLC6A4 protein, in Thalamus (PMID 31153898)
- [Dextromethorphan results in decreased response to auditory stimulus] which results in increased expression of SLC6A4 protein, in Amygdala (PMID 31153898)
- [Dextromethorphan results in decreased response to auditory stimulus] which results in increased expression of SLC6A4 protein, in Inferior Colliculi (PMID 31153898)
- [Dextromethorphan results in decreased response to auditory stimulus] which results in increased expression of SLC6A4 protein, in Hippocampus (PMID 31153898)
- Dextromethorphan inhibits the reaction [Phenylephrine results in increased vasoconstriction], in Mesenteric Artery, Superior (PMID 14751409)
- Dextromethorphan inhibits the reaction [Phenylephrine results in increased vasoconstriction], in Aorta (PMID 14751409)
- Dextromethorphan inhibits the reaction [Phenylephrine results in increased vasoconstriction], in Carotid Arteries (PMID 14751409)
- Morphine promotes the reaction [Dextromethorphan inhibits the reaction [Phenylephrine results in increased vasoconstriction]], in Mesenteric Artery, Superior (PMID 14751409)
- Naloxone inhibits the reaction [Morphine promotes the reaction [Dextromethorphan inhibits the reaction [Phenylephrine results in increased vasoconstriction]]], in Mesenteric Artery, Superior (PMID 14751409)
- Dextromethorphan results in increased vasodilation, in Mesenteric Artery, Superior (PMID 14751409)
- Dextromethorphan results in increased vasodilation, in Aorta (PMID 14751409)
- Dextromethorphan results in increased vasodilation, in Carotid Arteries (PMID 14751409)
- Morphine promotes the reaction [Dextromethorphan results in increased vasodilation], in Mesenteric Artery, Superior (PMID 14751409)
- Naloxone inhibits the reaction [Morphine promotes the reaction [Dextromethorphan results in increased vasodilation]], in Mesenteric Artery, Superior (PMID 14751409)
- [mHA11 affects xenobiotic metabolic process] which results in decreased metabolism of Dextromethorphan, in Microsomes, Liver (PMID 31145889)
- [[mHA11 affects xenobiotic metabolic process] which results in decreased metabolism of Dextromethorphan] which results in decreased abundance of Dextrorphan, in Microsomes, Liver (PMID 31145889)
